A KEGG ortholog group

Pathways:
- Photosynthesis (map00195)
- Metabolic pathways (map01100)

Modules:
- Cytochrome b6f complex (M00162)

Functional classification:
- KEGG Orthology (KO) > Brite Hierarchies > Protein families: metabolism > Photosynthesis proteins
- Photosynthesis proteins > Photosystem and electron transport system > Cytochrome b6/f complex [OT]

The ortholog described above: cytochrome b6-f complex subunit 6
KEGG ortholog K02642
Symbol: petL
